EC 3.4.24.80: membrane-type matrix metalloproteinase-1 (BRENDA) (part 7 of 11)
Reaction: endopeptidase activity. Activates progelatinase A by cleavage of the propeptide at Asn37-/-Leu. Other bonds hydrolysed include Gly35-/-Ile in the propeptide of collagenase 3, and Asn341-/-Phe, Asp441-/-Leu and Gln354-/-Thr in the aggrecan interglobular domain

Source tissue (continued):
- endothelial cell; Homo sapiens, Sus scrofa [Galvez 2001, Deschamps 2008, Arroyo 2007, Barbolina 2008, Hawinkels 2010]
- epithelial cell; Homo sapiens, Mus musculus [Itoh 2006a, Feinberg 2016]
- epithelial cell line; Mus musculus [Basile 2007]
- epithelial lining fluid; Homo sapiens [Kaner 2009]
- fibroblast; Homo sapiens, Mus musculus [Li 1998, Lohi 1996, Seiki 2003, Lee 2007, Itoh 2006a, Lee 2006, Majkowska 2017]
- fibroblast (aortic fibroblasts); Mus musculus [Ikonomidis 2017]
- fibroblast (isolated from the dermis of late gestation embryos in mice deficient in MT1-MMP); Mus musculus [Zhang 2006]
- fibroblast (neonatal cardiac myofibroblasts); Rattus norvegicus [Schram 2008]
- fibrosarcoma cell; Homo sapiens [Hurst 2005, Cuffaro 2019, Majkowska 2017]
- gastric cancer cell; Homo sapiens [Seiki 2003]
- gastric cancer cell (mRNA and protein levels of MMP14 are increased in gastric cancer cell. Upregulation of matrix metalloproteinase-14 expression contributes to metastatic properties of gastric cancer. MMP14 expression is related to advanced TNM stage, tumor grade, and lymph node metastasis. High expression of MMP14 and CDK7 are independent prognostic factors for overall survival in patients with gastric cancer); Homo sapiens [Naseh 2016]
- gingiva (quantitative determination of content of membrane type-I MMP, TIMP-2 and MMP-2 mRNA and proteins); Rattus norvegicus [Chiu 2009]
- gingival fibroblast (quantitative determination of content of membrane type-I MMP, TIMP-2 and MMP-2 mRNA and proteins); Homo sapiens [Chiu 2009]
- glial cell; Mus musculus [Gaublomme 2014]
- glioblastoma cell line (U78 glioblastoma cell line); Homo sapiens [Annabi 2001]
- heart (MT1-MMP is increased in myocardial ischemia and reperfusion, myocardial, interstitial enzyme, microdialysis analysis, overview); Sus scrofa [Deschamps 2008]
- HEK-293T cell; Homo sapiens [Kudo 2007, Domoto 2012, Guo 2012]
- HeLa cell; Homo sapiens [Woskowicz 2013, Butler 2017]
- hematopoietic cell; Mus musculus [Gawden-Bone 2010]
- hepatoma cell; Homo sapiens [Ip 2007]
- HGF cell; Homo sapiens [Lee 2006]
- HT-1080 cell; Homo sapiens [Annabi 2001, Toth 2005, Hurst 2005, Takino 2004, Lee 2007, Egawa 2006, Itoh 2001, Guo 2012, Woskowicz 2013, Li 2019, Cuffaro 2019, Majkowska 2017]
- HT-1080 cell (highly expressed); Homo sapiens [Devy 2009]
- HT-1080 cell (low enzyme expression); Homo sapiens [Fan 2016]
- HT-1080 cell (stably transfected with wild type MT1-MMP); Homo sapiens [Rozanov 2005]
- HUVEC cell; Homo sapiens [Hawinkels 2010]
- HUVEC cell (highly expressed); Homo sapiens [Devy 2009]
- infectious granuloma cell; Homo sapiens [Sathyamoorthy 2015]
- intestine (MT1-MMP is upregulated during metamorphosis and coexpressed with MMP gelatinase A in connective tissue during both natural and thyroid-hormone-induced metamorphosis, MT1-MMP is also expressed in the longitudinal muscle cells of the metamorphosing intestine); Xenopus laevis [Hasebe 2006]
- K-457 cell; Homo sapiens [Ma 2014]
- KNS-42 cell; Homo sapiens [Tassone 2015]
- liver; Homo sapiens [Seiki 2003, Ip 2007]
- LNCaP cell; Homo sapiens [Hurst 2005, Cao 2004]
- LoVo cell (furin-negative cells stably expressing wild type MT1-MMP and reconstituted furin-positive cells); Homo sapiens [Rozanov 2005]
- lung; Homo sapiens [Lohi 1996]
- lung (HIV1- smokers with early emphysema have significantly higher relative expression of MMP-14 in comparison with HIV1- healthy smokers and HIV1- healthy nonsmokers. HIV1+ smokers with early emphysema also have significantly higher relative expression of alveolar mucosa MMP-14 in comparison with HIV1- normal smokers and HIV1- normal nonsmokers. There is no difference between the relative expression of alveolar mucosa MMP-14 between the HIV1- smokers with early emphysema and the HIV1+ smokers with early emphysema, overview); Homo sapiens [Kaner 2009]
- lung cancer cell; Homo sapiens [Seiki 2003]
- lung epithelium; Mus musculus [Atkinson 2007]
- M12 prostate cancer cell (prostate tumor cell line); Homo sapiens [Liu 2010]
- mammary gland; Mus musculus [Feinberg 2016]
- mammary gland (MMP15 transcriptome profiling, overview); Mus musculus [Feinberg 2016]
- MCF-7 cell; Homo sapiens [Sounni 2004, Eisenach 2012, Tassone 2015, Assent 2015]
- MCF-7 cell (breast tumor cell line); Homo sapiens [Liu 2010]
- MDA-MB-231 cell; Homo sapiens [Cao 2004, Wu 2004, Lee 2007, Majkowska 2017]
- MDA-MB-231 cell (highly expressed); Homo sapiens [Devy 2009]
- MEF cell; Mus musculus [Koshikawa 2010]
- melanoma cell; Homo sapiens [Ma 2014]
- melanoma cell line; Homo sapiens [Ma 2014]
- melanoma cell line (UACC2521); Homo sapiens [Ma 2014]
- melanoma cell line (UACC2824); Homo sapiens [Ma 2014]
- mesenchymal stem cell; Homo sapiens [Pahwa 2019]
- MG-63 cell (osteosarcoma cell line); Homo sapiens [Luo 2001]
- MiaPaCa-2 cell; Homo sapiens [Barbolina 2008]
- MKN-28 cell; Homo sapiens [Koshikawa 2010]
- MKN-7 cell; Homo sapiens [Koshikawa 2010]
- monocyte; Mus musculus, Homo sapiens [Gawden-Bone 2010, Sathyamoorthy 2015]
- muscle; Mus musculus [Seiki 2003]
- Myc-CaP cell (prostate tumor cell line); Mus musculus [Liu 2010]
- myocardium; Sus scrofa [Deschamps 2008]
- myocardium (ischemic and nonischemic remote myocardium); Sus scrofa [Deschamps 2005]
- neck squamous cell carcinoma cell line; Mus musculus [Basile 2007]
- NIH-3T3 cell; Mus musculus [Overland 2015]
- oral squamous cell carcinoma cell; Homo sapiens [Yang 2013]
- ovarian cancer cell; Homo sapiens [Seiki 2003]
- ovarian carcinoma cell; Homo sapiens [Koshikawa 2011]
- ovarian carcinoma cell (cells from different carcinoma types, expression analysis, overview); Homo sapiens [Barbolina 2007]
- OVCAR-8 cell; Homo sapiens [Koshikawa 2011]
- pancreatic ductal adenocarcinoma cell; Homo sapiens [Shields 2011]
- PC-3 cell (injected into the marrow of human male fetal femurs previously implanted in SCID mice); Homo sapiens [Dong 2005]
- PC-3 cell (prostate tumor cell line); Homo sapiens [Liu 2010]
- peripheral blood; Homo sapiens [Hwang 2006]
- placenta; Homo sapiens [Majali-Martinez 2017]
- plasma cell; Homo sapiens [Hwang 2006]
- pleural mesothelioma cell (expression analysis of MMP-14 in pleural mesotheliomas compared to healthy pleural specimens, overview); Homo sapiens [Crispi 2009]
- prostate cancer cell line; Homo sapiens [Hurst 2005, Cao 2004]
- prostate gland cancer cell; Homo sapiens [Nguyen 2011]
- Res-186 cell; Homo sapiens [Tassone 2015]
- Res-259 cell; Homo sapiens [Tassone 2015]
- retinal ganglion cell; Mus musculus [Gaublomme 2014]
- salivary duct cancer cell (expression in in both the epithelial and stromal elements, low enzyme activity); Mus musculus [Zhang 2006]
- Schwann cell; Rattus norvegicus [Nishihara 2015]
- sciatic nerve; Rattus norvegicus [Nishihara 2015]
- serum; Homo sapiens [Prinzen 2009, Laudanski 2010]
- SF-188 cell; Homo sapiens [Tassone 2015]
- SK-MEL-2 cell; Homo sapiens [Ma 2014]
- SK-Mel-24 cell; Homo sapiens [Ma 2014]
- skin; Mus musculus [Sounni 2010]
- SKOV-3 cell; Homo sapiens [Koshikawa 2011]
- smooth muscle cell (aortic); Homo sapiens [Feng 2010]
- spleen; Sus scrofa [Alvarado 2008]
- sputum; Homo sapiens [Sathyamoorthy 2015]
- squamous cell carcinoma cell (from the oral cavity, SCC9, SCC25 and SCC68 cells); Homo sapiens [Munshi 2004]
- STKM-2 cell; Homo sapiens [Koshikawa 2010]
- T-cell; Mus musculus [Savinov 2005]
- tail (MT1-MMP is upregulated during metamorphosis); Xenopus laevis [Hasebe 2006]
- thyroid gland; Homo sapiens [Seiki 2003]
- TRAMP-C2 cell (prostate tumor cell line); Mus musculus [Liu 2010]
- trophoblast (primary human trophoblasts from 50 first trimester placentas (gestational week 7-12), high MMP115 expression); Homo sapiens [Majali-Martinez 2017]
- U-251 cell (stably expresses wild type MT1-MMP); Homo sapiens [Rozanov 2005]
- UACC-3291 cell; Homo sapiens [Ma 2014]
- urinary bladder cancer cell; Homo sapiens [Seiki 2003]
- UT-SCC-9 cell; Homo sapiens [Yang 2013]
- uterus (the expression level of MTI-MMP and the catalytic activitiy of the expressed protein significantly incrases 18 h after parturition, but at postpartum day 5, the mRNA expression level and catalytic activity decrease markedly); Rattus norvegicus [Manase 2006]
- UW-479 cell; Homo sapiens [Tassone 2015]
- vascular smooth muscle; Homo sapiens [Shofuda 2001]
- WM-115 cell; Homo sapiens [Ma 2014]
- WM-266-4 cell; Homo sapiens [Ma 2014]
- WM-35 cell; Homo sapiens [Ma 2014]

Post-translational modification:
- glycoprotein (glycosylation and palmitoylation of Cys 564 in the cytosolic tail); Homo sapiens [Arroyo 2007]
- phosphoprotein (enzyme MT1-MMP is subject to protein kinase C (PKC)-mediated regulation via reversible phosphorylation, which alters intracellular trafficking and activity with thoracic aortic aneurysm (TAA). Phosphorylation of MT1-MMP mediates its activity through directing cellular localization); Mus musculus [Ikonomidis 2017]
- phosphoprotein (phosphorylated at Y573 and T567); Homo sapiens [Eisenach 2012]
- proteolytic modification (MMP-14 is activated from a pro-MMP-14 form); Homo sapiens [Kaner 2009]
- proteolytic modification (MMP14 requires removal of an N-terminal pro-domain sequence for its activation and presentation at the cell surface); Danio rerio [de Vos 2018]
- proteolytic modification (MMP14 requires removal of an N-terminal pro-domain sequence for its activation and presentation at the cell surface. The pro-domain has two furin cleavage motifs, R89-R-P-R-C93 and R108-R-K-R-Y112); Homo sapiens [de Vos 2018]
- proteolytic modification (MMPs zymogen activation is strictly controlled by a membrane-associated event strictly connecting MT-MMP and MMP functions); Homo sapiens [Crispi 2009]
- proteolytic modification (MT-MMPs have a unique regulatory mechanism in which an active enzyme undergoes a series of processing steps, either autocatalytic or mediated by other proteases, that regulate the activity and nature of the enzyme species at the cell surface and at the pericellular space); Homo sapiens [Laudanski 2010]
- proteolytic modification (MT1-MMP is activated by incubation of pro-sMT1-MMP with rhtrypsin-3 and cleavage of the propeptide); Homo sapiens [Cerofolini 2016]
- proteolytic modification (MT1-MMP is activated by incubation of the proMT-MMP with rhTrypsin-3 for 1 hr at 37°C); Homo sapiens [Pahwa 2019]
- proteolytic modification (discoidin domain receptor 2 (DDR2) mediates collagen I-induced activation of membrane-type 1 matrix metalloproteinase in human fibroblasts); Homo sapiens [Majkowska 2017]
- proteolytic modification (furin processes MT1-MMP to its active form, inhibited by synthetic peptidyl chloromethyl ketones); Mus musculus [Zhang 2006]
- proteolytic modification (guanosine 5'-O-[gamma-thio]triphosphate (GTPgammaS)-stimulated activation of MMP14); Rattus norvegicus, Mus musculus [Overland 2015]
- proteolytic modification (pro-Mt-MMP-1 mutants are efficiently processed to active proteinases following post-translational endoproteolysis immediately downstream of an Arg108-Arg-Lys-Arg basic motif by a proprotein convertase-dependent pathway); Homo sapiens [Pei 1996]
- proteolytic modification (proMMP-14 detected at 63000 Da, processed form at 57000 Da using SDS-PAGE); Homo sapiens [Devy 2009]
- proteolytic modification (the enzyme performs autoproteolysis); Homo sapiens [Decaneto 2017]
- proteolytic modification (the proenzyme undergoes processing to its mature form in the endoplasmic reticulum); Mus musculus [Sakr 2018]
- proteolytic modification (trace amounts of active enzyme induce activation of the zymogen and its self-proteolysis. This autocatalytic processing generates six main forms of MT1-MMP. The enzyme functions as a self-convertase and is capable of cleaving its own prodomain at the furin cleavage motif RRKR-/-Y112, thus autocatalytically generating the mature MT1-MMP enzyme with an N-terminus starting at Tyr112. The mature enzyme undergoes further autocatalysis to the two distinct intermediates, N-terminus at Trp119 and at Asn130, and next to the three inactive ectodomain forms (N-terminus at Thr222, at Gly284, and at Thr299)); Homo sapiens [Rozanov 2003]
- ubiquitination (MT1-MMP is mono-ubiquitinated intracellularly at K581 within the short intracellular domain by NEDD-4. This post-translational modification is involved in MT1-MMP trafficking as well as in modulating cellular invasion through type-I collagen matrices. Ubiquitination is regulated by Src-mediated phosphorylation of MT1-MMP); Homo sapiens [Eisenach 2012]

References:
[Li 1998] Li, H.; Bauzon, D.E.; Xu, X.; Tschesche, H.; Cao, J.; Sang, Q.A. Immunological characterization of cell-surface and soluble forms of membrane type 1 matrix metalloproteinase in human breast cancer cells and in fibroblasts (1998), Mol. Carcinog., 22, 84-94.
[Annabi 2001] Annabi, B.; Lachambre, M.P.; Bousquet-Gagnon, N.; Page, M.; Gingras, D.; Beliveau, R. Localization of membrane-type 1 matrix metalloproteinase in caveolae membrane domains (2001), Biochem. J., 353, 547-553.
[Galvez 2001] Galvez, B.G.; Matias-Roman, S.; Albar, J.P.; Sanchez-Madrid, F.; Arroyo, A.G. Membrane type 1-matrix metalloproteinase is activated during migration of human endothelial cells and modulates endothelial motility and matrix remodeling (2001), J. Biol. Chem., 276, 37491-37500.
[Lohi 1996] Lohi, J.; Lehti, K.; Westermarck, J.; Kahari, V.M.; Keski-Oja, J. Regulation of membrane-type matrix metalloproteinase-1 expression by growth factors and phorbol 12-myristate 13-acetate (1996), Eur. J. Biochem., 239, 239-247.
[Luo 2001] Luo, X.H.; Liao, E.Y. Progesterone differentially regulates the membrane-type matrix metalloproteinase-1 (MT1 -MMP) compartment of proMMP-2 activation in MG-63 cells (2001), Horm. Metab. Res., 33, 383-388.
[Pei 1996] Pei, D.; Weiss, S.J. Transmembrane-deletion mutants of the membrane-type matrix metalloproteinase-1 process progelatinase A and express intrinsic matrix-degrading activity (1996), J. Biol. Chem., 271, 9135-9140.
[Seiki 2003] Seiki, M. Membrane-type 1 matrix metalloproteinase: a key enzyme for tumor invasion (2003), Cancer Lett., 194, 1-11.
[Shofuda 2001] Shofuda, K.I.; Hasenstab, D.; Kenagy, R.D.; Shofuda, T.; Li, Z.Y.; Lieber, A.; Clowes, A.W. Membrane-type matrix metalloproteinase-1 and -3 activity in primate smooth muscle cells (2001), FASEB J., 15, 2010-2012.
[Rozanov 2003] Rozanov, D.V.; Strongin, A.Y. Membrane Type-1 Matrix metalloproteinase functions as a proprotein self-convertase (2003), J. Biol. Chem., 278, 8257-8260.
[Dong 2005] Dong, Z.; Bonfil, R.D.; Chinni, S.; Deng, X.; Trindade Filho, J.C.; Bernardo, M.; Vaishampayan, U.; Che, M.; Sloane, B.F.; Sheng, S.; Fridman, R.; Cher, M.L. Matrix metalloproteinase activity and osteoclasts in experimental prostate cancer bone metastasis tissue (2005), Am. J. Pathol., 166, 1173-1186.
[Toth 2005] Toth, M.; Osenkowski, P.; Hesek, D.; Brown, S.; Meroueh, S.; Sakr, W.; Mobashery, S.; Fridman, R. Cleavage at the stem region releases an active ectodomain of the membrane type 1 matrix metalloproteinase (2005), Biochem. J., 387, 497-506.
[Hurst 2005] Hurst, D.R.; Schwartz, M.A.; Jin, Y.; Ghaffari, M.A.; Kozarekar, P.; Cao, J.; Sang, Q.X. Inhibition of enzyme activity of and cell-mediated substrate cleavage by membrane type 1 matrix metalloproteinase by newly developed mercaptosulphide inhibitors (2005), Biochem. J., 392, 527-536.
[Takino 2004] Takino, T.; Miyamori, H.; Watanabe, Y.; Yoshioka, K.; Seiki, M.; Sato, H. Membrane type 1 matrix metalloproteinase regulates collagen-dependent mitogen-activated protein/extracellular signal-related kinase activation and cell migration (2004), Cancer Res., 64, 1044-1049.
[Hasebe 2006] Hasebe, T.; Hartman, R.; Matsuda, H.; Shi, Y.B. Spatial and temporal expression profiles suggest the involvement of gelatinase A and membrane type 1 matrix metalloproteinase in amphibian metamorphosis (2006), Cell Tissue Res., 324, 105-116.
[Deschamps 2005] Deschamps, A.M.; Yarbrough, W.M.; Squires, C.E.; Allen, R.A.; McClister, D.M.; Dowdy, K.B.; McLean, J.E.; Mingoia, J.T.; Sample, J.A.; Mukherjee, R.; Spinale, F.G. Trafficking of the membrane type-1 matrix metalloproteinase in ischemia and reperfusion: relation to interstitial membrane type-1 matrix metalloproteinase activity (2005), Circulation, 111, 1166-1174.
[Rozanov 2005] Rozanov, D.V.; Golubkov, V.S.; Strongin, A.Y. Membrane type-1 matrix metalloproteinase (MT1-MMP) protects malignant cells from tumoricidal activity of re-engineered anthrax lethal toxin (2005), Int. J. Biochem. Cell Biol., 37, 142-154.
[Sounni 2004] Sounni, N.E.; Roghi, C.; Chabottaux, V.; Janssen, M.; Munaut, C.; Maquoi, E.; Galvez, B.G.; Gilles, C.; Frankenne, F.; Murphy, G.; Foidart, J.M.; Noel, A. Up-regulation of vascular endothelial growth factor-A by active membrane-type 1 matrix metalloproteinase through activation of Src-tyrosine kinases (2004), J. Biol. Chem., 279, 13564-13574.
[Cao 2004] Cao, J.; Kozarekar, P.; Pavlaki, M.; Chiarelli, C.; Bahou, W.F.; Zucker, S. Distinct roles for the catalytic and hemopexin domains of membrane type 1-matrix metalloproteinase in substrate degradation and cell migration (2004), J. Biol. Chem., 279, 14129-14139.
[Munshi 2004] Munshi, H.G.; Wu, Y.I.; Mukhopadhyay, S.; Ottaviano, A.J.; Sassano, A.; Koblinski, J.E.; Platanias, L.C.; Stack, M.S. Differential regulation of membrane type 1-matrix metalloproteinase activity by ERK 1/2- and p38 MAPK-modulated tissue inhibitor of metalloproteinases 2 expression controls transforming growth factor-beta1-induced pericellular collagenolysis (2004), J. Biol. Chem., 279, 39042-39050.
[Wu 2004] Wu, Y.I.; Munshi, H.G.; Sen, R.; Snipas, S.J.; Salvesen, G.S.; Fridman, R.; Stack, M.S. Glycosylation broadens the substrate profile of membrane type 1 matrix metalloproteinase (2004), J. Biol. Chem., 279, 8278-8289.
[Savinov 2005] Savinov, A.Y.; Rozanov, D.V.; Golubkov, V.S.; Wong, F.S.; Strongin, A.Y. Inhibition of membrane type-1 matrix metalloproteinase by cancer drugs interferes with the homing of diabetogenic T cells into the pancreas (2005), J. Biol. Chem., 280, 27755-27758.
[Hwang 2006] Hwang, H.J.; Park, H.J.; Chung, H.J.; Min, H.Y.; Park, E.J.; Hong, J.Y.; Lee, S.K. Inhibitory effects of caffeic acid phenethyl ester on cancer cell metastasis mediated by the down-regulation of matrix metalloproteinase expression in human HT1080 fibrosarcoma cells (2006), J. Nutr. Biochem., 17, 356-362.
[Manase 2006] Manase, K.; Endo, T.; Chida, M.; Nagasawa, K.; Honnma, H.; Yamazaki, K.; Kitajima, Y.; Goto, T.; Kanaya, M.; Hayashi, T.; Mitaka, T.; Saito, T. Coordinated elevation of membrane type 1-matrix metalloproteinase and matrix metalloproteinase-2 expression in rat uterus during postpartum involution (2006), Reprod. Biol. Endocrinol., 4, 32.
[Deschamps 2008] Deschamps, A.M.; Zavadzkas, J.; Murphy, R.L.; Koval, C.N.; McLean, J.E.; Jeffords, L.; Saunders, S.M.; Sheats, N.J.; Stroud, R.E.; Spinale, F.G. Interruption of endothelin signaling modifies membrane type 1 matrix metalloproteinase activity during ischemia and reperfusion (2008), Am. J. Physiol. Heart Circ. Physiol., 294, H875-H883.
[Atkinson 2007] Atkinson, J.J.; Toennies, H.M.; Holmbeck, K.; Senior, R.M. Membrane type 1 matrix metalloproteinase is necessary for distal airway epithelial repair and keratinocyte growth factor receptor expression after acute injury (2007), Am. J. Physiol. Lung Cell Mol. Physiol., 293, L600-L610.
[Lee 2007] Lee, H.; Sodek, K.L.; Hwang, Q.; Brown, T.J.; Ringuette, M.; Sodek, J. Phagocytosis of collagen by fibroblasts and invasive cancer cells is mediated by MT1-MMP (2007), Biochem. Soc. Trans., 35, 704-706.
[Kudo 2007] Kudo, T.; Takino, T.; Miyamori, H.; Thompson, E.W.; Sato, H. Substrate choice of membrane-type 1 matrix metalloproteinase is dictated by tissue inhibitor of metalloproteinase-2 levels (2007), Cancer Sci., 98, 563-568.
[Arroyo 2007] Arroyo, A.G.; Genis, L.; Gonzalo, P.; Matias-Roman, S.; Pollan, A.; Galvez, B.G. Matrix metalloproteinases: new routes to the use of MT1-MMP as a therapeutic target in angiogenesis-related disease (2007), Curr. Pharm. Des., 13, 1787-1802.
[Alvarado 2008] Alvarado, J.; del Castillo, J.R.; Thomas, L.E. Modulation of membrane type 1 matrix metalloproteinase by LPS and gamma interferon bound to extracellular matrix in intestinal crypt cells (2008), Cytokine, 41, 155-161.
[Itoh 2006a] Itoh, Y. MT1-MMP: a key regulator of cell migration in tissue (2006), IUBMB Life, 58, 589-596.
[Egawa 2006] Egawa, N.; Koshikawa, N.; Tomari, T.; Nabeshima, K.; Isobe, T.; Seiki, M. Membrane type 1 matrix metalloproteinase (MT1-MMP/MMP-14) cleaves and releases a 22-kDa extracellular matrix metalloproteinase inducer (EMMPRIN) fragment from tumor cells (2006), J. Biol. Chem., 281, 37576-37585.
[Basile 2007] Basile, J.R.; Holmbeck, K.; Bugge, T.H.; Gutkind, J.S. MT1-MMP controls tumor-induced angiogenesis through the release of semaphorin 4D (2007), J. Biol. Chem., 282, 6899-6905.
[Lee 2006] Lee, H.; Overall, C.M.; McCulloch, C.A.; Sodek, J. A critical role for the membrane-type 1 matrix metalloproteinase in collagen phagocytosis (2006), Mol. Biol. Cell, 17, 4812-4826.
[Ip 2007] Ip, Y.C.; Cheung, S.T.; Fan, S.T. Atypical localization of membrane type 1-matrix metalloproteinase in the nucleus is associated with aggressive features of hepatocellular carcinoma (2007), Mol. Carcinog., 46, 225-230.
[Barbolina 2008] Barbolina, M.V.; Stack, M.S. Membrane type 1-matrix metalloproteinase: substrate diversity in pericellular proteolysis (2008), Semin. Cell Dev. Biol., 19, 24-33.
[Zhang 2006] Zhang, W.; Matrisian, L.M.; Holmbeck, K.; Vick, C.C.; Rosenthal, E.L. Fibroblast-derived MT1-MMP promotes tumor progression in vitro and in vivo (2006), BMC Cancer, 6, 52.
[Barbolina 2007] Barbolina, M.V.; Adley, B.P.; Ariztia, E.V.; Liu, Y.; Stack, M.S. Microenvironmental regulation of membrane type 1 matrix metalloproteinase activity in ovarian carcinoma cells via collagen-induced EGR1 expression (2007), J. Biol. Chem., 282, 4924-4931.
[Schram 2008] Schram, K.; Wong, M.M.; Palanivel, R.; No, E.K.; Dixon, I.M.; Sweeney, G. Increased expression and cell surface localization of MT1-MMP plays a role in stimulation of MMP-2 activity by leptin in neonatal rat cardiac myofibroblasts (2008), J. Mol. Cell. Cardiol., 44, 874-881.
[Prinzen 2009] Prinzen, C.; Truembach, D.; Wurst, W.; Endres, K.; Postina, R.; Fahrenholz, F. Differential gene expression in ADAM10 and mutant ADAM10 transgenic mice (2009), BMC Genomics, 10, 66.
[Devy 2009] Devy, L.; Huang, L.; Naa, L.; Yanamandra, N.; Pieters, H.; Frans, N.; Chang, E.; Tao, Q.; Vanhove, M.; Lejeune, A.; van Gool, R.; Sexton, D.J.; Kuang, G.; Rank, D.; Hogan, S.; Pazmany, C.; Ma, Y.L.; Schoonbroodt, S.; Nixon, A.E.; Ladner, R.C.; Hoet, R.; Henderikx, P.; Tenhoor, C.; Rabbani, S.A.; Valentino, M. Selective inhibition of matrix metalloproteinase-14 blocks tumor growth, invasion, and angiogenesis (2009), Cancer Res., 69, 1517-1526.
[Feng 2010] Feng, M.; Cai, X.J.; Zhang, W.; Liu, X.L.; Chen, L.; Zhang, Y.; Zhang, M.X.; Zhang, M. Interleukin-6 enhances matrix metalloproteinase-14 expression via the RAF-mitogen-activated protein kinase kinase-extracellular signal-regulated kinase 1/2-activator protein-1 pathway (2010), Clin. Exp. Pharmacol. Physiol., 37, 162-166.
[Sounni 2010] Sounni, N.E.; Dehne, K.; van Kempen, L.; Egeblad, M.; Affara, N.I.; Cuevas, I.; Wiesen, J.; Junankar, S.; Korets, L.; Lee, J.; Shen, J.; Morrison, C.J.; Overall, C.M.; Krane, S.M.; Werb, Z.; Boudreau, N.; Coussens, L.M. Stromal regulation of vessel stability by MMP14 and TGFbeta (2010), Dis. Model. Mech., 3, 317-332.
[Laudanski 2010] Laudanski, P.; Swiatecka, J.; Kozlowski, L.; Lesniewska, M.; Wojtukiewicz, M.; Wolczynski, S. Increased serum level of membrane type 1-matrix metalloproteinase (MT1-MMP/MMP-14) in patients with breast cancer (2010), Folia Histochem. Cytobiol., 48, 101-103.
[Gawden-Bone 2010] Gawden-Bone, C.; Zhou, Z.; King, E.; Prescott, A.; Watts, C.; Lucocq, J. Dendritic cell podosomes are protrusive and invade the extracellular matrix using metalloproteinase MMP-14 (2010), J. Cell Sci., 123, 1427-1437.
[Liu 2010] Liu, G.; Atteridge, C.L.; Wang, X.; Lundgren, A.D.; Wu, J.D. The membrane type matrix metalloproteinase MMP14 mediates constitutive shedding of MHC class I chain-related molecule A independent of A disintegrin and metalloproteinases (2010), J. Immunol., 184, 3346-3350.
[Kaner 2009] Kaner, R.J.; Santiago, F.; Crystal, R.G. Up-regulation of alveolar macrophage matrix metalloproteinases in HIV1(+) smokers with early emphysema (2009), J. Leukoc. Biol., 86, 913-922.
[Chiu 2009] Chiu, H.C.; Lu, Y.T.; Chin, Y.T.; Tu, H.P.; Chiang, C.Y.; Gau, C.H.; Nieh, S.; Fu, E. Cyclosporine A inhibits the expression of membrane type-I matrix metalloproteinase in gingiva (2009), J. Periodontal Res., 44, 338-347.
[Crispi 2009] Crispi, S.; Calogero, R.A.; Santini, M.; Mellone, P.; Vincenzi, B.; Citro, G.; Vicidomini, G.; Fasano, S.; Meccariello, R.; Cobellis, G.; Menegozzo, S.; Pierantoni, R.; Facciolo, F.; Baldi, A.; Menegozzo, M. Global gene expression profiling of human pleural mesotheliomas: identification of matrix metalloproteinase 14 (MMP-14) as potential tumour target (2009), PLoS ONE, 4, e7016.
[Itoh 2001] Itoh, Y.; Takamura, A.; Ito, N.; Maru, Y.; Sato, H.; Suenaga, N.; Aoki, T.; Seiki, M. Homophilic complex formation of MT1-MMP facilitates proMMP-2 activation on the cell surface and promotes tumor cell invasion (2001), EMBO J., 20, 4782-4793.
[Hawinkels 2010] Hawinkels, L.J.; Kuiper, P.; Wiercinska, E.; Verspaget, H.W.; Liu, Z.; Pardali, E.; Sier, C.F.; ten Dijke, P. Matrix metalloproteinase-14 (MT1-MMP)-mediated endoglin shedding inhibits tumor angiogenesis (2010), Cancer Res., 70, 4141-4150.
[Koshikawa 2010] Koshikawa, N.; Mizushima, H.; Minegishi, T.; Iwamoto, R.; Mekada, E.; Seiki, M. Membrane type 1-matrix metalloproteinase cleaves off the NH2-terminal portion of heparin-binding epidermal growth factor and converts it into a heparin-independent growth factor (2010), Cancer Res., 70, 6093-6103.
[Koshikawa 2011] Koshikawa, N.; Mizushima, H.; Minegishi, T.; Eguchi, F.; Yotsumoto, F.; Nabeshima, K.; Miyamoto, S.; Mekada, E.; Seiki, M. Proteolytic activation of heparin-binding EGF-like growth factor by membrane-type matrix metalloproteinase-1 in ovarian carcinoma cells (2011), Cancer Sci., 102, 111-116.
[Shields 2011] Shields, M.A.; Dangi-Garimella, S.; Krantz, S.B.; Bentrem, D.J.; Munshi, H.G. Pancreatic cancer cells respond to type I collagen by inducing Snail expression to promote membrane type 1 matrix metalloproteinase-dependent collagen invasion (2011), J. Biol. Chem., 286, 10495-10504.
[Eisenach 2012] Eisenach, P.A.; Correa de Sampaio, P.; Murphy, G.; Roghi, C. Membrane-type 1 matrix metalloproteinase (MT1-MMP) ubiquitination at K581 increases cellular invasion through type-I collagen (2012), J. Biol. Chem., 287, 11533-11545.
[Nguyen 2011] Nguyen, H.L.; Zucker, S.; Zarrabi, K.; Kadam, P.; Schmidt, C.; Cao, J. Oxidative stress and prostate cancer progression are elicited by membrane-type 1 matrix metalloproteinase (2011), Mol. Cancer Res., 9, 1305-1318.
[Yang 2013] Yang, C.; Zhu, L.; Xu, X.; Ning, T.; Ye, J.; Liu, L. Membrane type 1 matrix metalloproteinase induces an epithelial to mesenchymal transition and cancer stem cell-like properties in SCC9 cells (2013), BMC Cancer, 13, 171.
[Domoto 2012] Domoto, T.; Takino, T.; Guo, L.; Sato, H. Cleavage of hepatocyte growth factor activator inhibitor-1 by membrane-type MMP-1 activates matriptase (2012), Cancer Sci., 103, 448-454.
[Guo 2012] Guo, L.; Takino, T.; Endo, Y.; Domoto, T.; Sato, H. Shedding of kidney injury molecule-1 by membrane-type 1 matrix metalloproteinase (2012), J. Biochem., 152, 425-432.
[Woskowicz 2013] Woskowicz, A.M.; Weaver, S.A.; Shitomi, Y.; Ito, N.; Itoh, Y. MT-LOOP-dependent localization of membrane type I matrix metalloproteinase (MT1-MMP) to the cell adhesion complexes promotes cancer cell invasion (2013), J. Biol. Chem., 288, 35126-35137.
[Ma 2014] Ma, J.; Tang, X.; Wong, P.; Jacobs, B.; Borden, E.C.; Bedogni, B. Noncanonical activation of Notch1 protein by membrane type 1 matrix metalloproteinase (MT1-MMP) controls melanoma cell proliferation (2014), J. Biol. Chem., 289, 8442-8449.
[Nishihara 2015] Nishihara, T.; Remacle, A.; Angert, M.; Shubayev, I.; Shiryaev, S.; Liu, H.; Dolkas, J.; Chernov, A.; Strongin, A.; Shubayev, V. Matrix metalloproteinase-14 both sheds cell surface neuronal glial antigen 2 (NG2) proteoglycan on macrophages and governs the response to peripheral nerve injury (2015), J. Biol. Chem., 290, 3693-3707.
[Tassone 2015] Tassone, E.; Valacca, C.; Mignatti, P. Membrane-type 1 matrix metalloproteinase downregulates fibroblast growth factor-2 binding to the cell surface and intracellular signaling (2015), J. Cell. Physiol., 230, 366-377.
[Sathyamoorthy 2015] Sathyamoorthy, T.; Tezera, L.B.; Walker, N.F.; Brilha, S.; Saraiva, L.; Mauri, F.A.; Wilkinson, R.J.; Friedland, J.S.; Elkington, P.T. Membrane type 1 matrix metalloproteinase regulates monocyte migration and collagen destruction in tuberculosis (2015), J. Immunol., 195, 882-889.
[Gaublomme 2014] Gaublomme, D.; Buyens, T.; De Groef, L.; Stakenborg, M.; Janssens, E.; Ingvarsen, S.; Porse, A.; Behrendt, N.; Moons, L. Matrix metalloproteinase 2 and membrane type 1 matrix metalloproteinase co-regulate axonal outgrowth of mouse retinal ganglion cells (2014), J. Neurochem., 129, 966-979.
[Assent 2015] Assent, D.; Bourgot, I.; Hennuy, B.; Geurts, P.; Noël, A.; Foidart, J.; Maquoi, E. A Membrane-type-1 matrix metalloproteinase (MT1-MMP) - discoidin domain receptor 1 axis regulates collagen-induced apoptosis in breast cancer cells (2015), PLoS ONE, 10, e116006.
[Li 2019] Li, X.; Ma, Z.; Wang, H.; Ren, L.; Zhang, D.; Liang, W.; Zhang, G.; Zhang, J.; Yu, D.; Fang, X. Screening, identification, and characterization of an affinity peptide specific to MT1-MMP and its application in tumor imaging (2019), Bioconjug. Chem., 30, 1507-1517 .
[Cuffaro 2019] Cuffaro, D.; Nuti, E.; Gifford, V.; Ito, N.; Camodeca, C.; Tuccinardi, T.; Nencetti, S.; Orlandini, E.; Itoh, Y.; Rossello, A. Design, synthesis and biological evaluation of bifunctional inhibitors of membrane type 1 matrix metalloproteinase (MT1-MMP) (2019), Bioorg. Med. Chem., 27, 196-207 .
[Pahwa 2019] Pahwa, S.; Bhowmick, M.; Amar, S.; Cao, J.; Strongin, A.Y.; Fridman, R.; Weiss, S.J.; Fields, G.B. Characterization and regulation of MT1-MMP cell surface-associated activity (2019), Chem. Biol. Drug Des., 93, 1251-1264 .
[Feinberg 2016] Feinberg, T.Y.; Rowe, R.G.; Saunders, T.L.; Weiss, S.J. Functional roles of MMP14 and MMP15 in early postnatal mammary gland development (2016), Development, 143, 3956-3968 .
[de Vos 2018] de Vos, I.J.; Tao, E.Y.; Ming Ong, S.L.; Goggi, J.L.; Scerri, T.; Wilson, G.R.; Low, C.G.M.; Wong, A.S.W.; Grussu, D.; Stegmann, A.P.A.; van Geel, M.; Janssen, R.; Amor, D.J.; Bahlo, M.; Dunn, N.R.; Carney, T.J.; Lockhart, P.J.; Coull, B.J.; van Steensel, M.A.M. Functional analysis of a hypomorphic allele shows that MMP14 catalytic activity is the prime determinant of the Winchester syndrome phenotype (2018), Hum. Mol. Genet., 27, 2775-2788 .
[Majali-Martinez 2017] Majali-Martinez, A.; Velicky, P.; Pollheimer, J.; Knoefler, M.; Yung, H.W.; Burton, G.J.; Tabrizi-Wizsy, N.G.; Lang, U.; Hiden, U.; Desoye, G.; Dieber-Rotheneder, M. Endothelin-1 down-regulates matrix metalloproteinase 14 and 15 expression in human first trimester trophoblasts via endothelin receptor type B (2017), Hum. Reprod., 32, 46-54 .
[Fan 2016] Fan, L.; Liu, L.; Zhu, C.; Zhu, Q.; Lu, S.; Liu, P. MT1-MMP inhibits the activity of Bst-2 via their cytoplasmic domains dependent interaction (2016), Int. J. Mol. Sci., 17, 818 .
[Overland 2015] Overland, A.C.; Insel, P.A. Heterotrimeric G proteins directly regulate MMP14/membrane type-1 matrix metalloprotease. A novel mechanism for GPCR-EGFR transactivation (2015), J. Biol. Chem., 290, 9941-9947 .
[Majkowska 2017] Majkowska, I.; Shitomi, Y.; Ito, N.; Gray, N.S.; Itoh, Y. Discoidin domain receptor 2 mediates collagen-induced activation of membrane-type 1 matrix metalloproteinase in human fibroblasts (2017), J. Biol. Chem., 292, 6633-6643 .
[Sakr 2018] Sakr, M.; Li, X.-Y.; Sabeh, F.; Feinberg, T.Y.; Tesmer, J.J.G.; Tang, Y.; Weiss, S.J. Tracking the Cartoon mouse phenotype hemopexin domain-dependent regulation of MT1-MMP pericellular collagenolytic activity (2018), J. Biol. Chem., 293, 8113-8127 .
[Ikonomidis 2017] Ikonomidis, J.S.; Nadeau, E.K.; Akerman, A.W.; Stroud, R.E ; Mukherjee, R.; Jones, J.A. Regulation of membrane type-1 matrix metalloproteinase activity and intracellular localization in clinical thoracic aortic aneurysms (2017), J. Thorac. Cardiovasc. Surg., 153, 537-546 .
[Butler 2017] Butler, G.S.; Connor, A.R.; Sounni, N. E.; Eckhard, U.; Morrison, C.J.; Noel, A.; Overall, C.M. Degradomic and yeast 2-hybrid inactive catalytic domain substrate trapping identifies new membrane-type 1 matrix metalloproteinase (MMP14) substrates CCN3 (Nov) and CCN5 (WISP2) (2017), Matrix Biol., 59, 23-38 .
[Decaneto 2017] Decaneto, E.; Vasilevskaya, T.; Kutin, Y.; Ogata, H.; Grossman, M.; Sagi, I.; Havenith, M.; Lubitz, W.; Thiel, W.; Cox, N. Solvent water interactions within the active site of the membrane type I matrix metalloproteinase (2017), Phys. Chem. Chem. Phys., 19, 30316-30331 .
[Cerofolini 2016] Cerofolini, L.; Amar, S.; Lauer, J.L.; Martelli, T.; Fragai, M.; Luchinat, C.; Fields, G.B. Bilayer membrane modulation of membrane type 1 matrix metalloproteinase (MT1-MMP) structure and proteolytic activity (2016), Sci. Rep., 6, 29511 .
[Naseh 2016] Naseh, G.; Mohammadifard, M.; Mohammadifard, M. Upregulation of cyclin-dependent kinase 7 and matrix metalloproteinase-14 expression contribute to metastatic properties of gastric cancer (2016), IUBMB Life, 68, 799-805 .